Relations of Homo sapiens TDP1 in Comparative Toxicogenomics Database, through Pathway Commons
Gene-to-gene relations here were derived automatically, often by joining two papers through a shared chemical. They need not mean that one gene acts on the other.

TDP1 controls expression of H2AX [PMID 21227924].
TDP1 has its expression controlled by NOG [PMID 27188386].
TDP1 is affected by (-)-epigallocatechin 3-gallate [PMID 22079256]; Arsenic Trioxide [PMID 22521957]; CGP 52608 [PMID 28238834]; Dasatinib [PMID 20579391]; Enterolactone [PMID 19167446]; FR900359 [PMID 37730182]; Resveratrol [PMID 19167446]; acrolein [PMID 32699268]; aflatoxin B1 [PMID 27153756]; all-trans-retinoic acid [PMID 33167477]; alpha-pinene [PMID 32699268]; amantadine [PMID 29248742]; atrazine [PMID 22378314]; benzo[a]pyrene [PMID 27901495]; benzo[a]pyrene diol epoxide I [PMID 20382639]; bisphenol A [PMID 29275510, 31601247]; cisplatin [PMID 27392435, 30871063]; citronellal [PMID 29248742]; copper(II) sulfate [PMID 19549813]; coumarin [PMID 35688186]; coumestrol [PMID 19167446]; cyclosporin A [PMID 25562108]; diazinon [PMID 22964155]; dorsomorphin [PMID 27188386]; ethyl methanesulfonate [PMID 23649840].
TDP1 is affected by formaldehyde [PMID 23649840]; fulvestrant [PMID 31601247]; ivermectin [PMID 32959892]; lead(0) [PMID 19921347, 28903495]; leflunomide [PMID 28988120]; methyl methanesulfonate [PMID 23649840, 26011545]; methylmercury chloride [PMID 28001369]; myrtenal [PMID 29248742]; nickel atom [PMID 25583101]; ozone [PMID 32699268]; paracetamol [PMID 22230336, 33387578]; perfluorononanoic acid [PMID 32588087]; potassium chromate [PMID 22079256]; sodium arsenite [PMID 34032870]; sunitinib [PMID 31533062]; trichostatin A [PMID 28542535]; urethane [PMID 28818685]; valproic acid [PMID 23179753, 24935251, 25979313, 26272509, 27188386]; volatile organic compound [PMID 32699268].
TDP1 is in a complex with RORA.